Caption: We previously reported a working model for Class II CCE [], showing that decreased cell numbers in cotyledons were exclusively attributed to decreased TAG-derived Suc, and that CCE might be mediated by IBA-derived IAA related mechanism. Here, we confirmed that IBA-derived IAA is essential for enhancing post-mitotic cell expansion. Based on our previous findings and this research, the scenario for Class II CCE in fugu5 can be summarized as follows. First, upon seed imbibition, excess cytosolic PPi in fugu5–1 leads to inhibition of Suc synthesis de novo from TAG, by inhibiting the gluconeogenic cytosolic enzyme UDP-glucose pyrophosphorylase (UGPase; []). Second, during seedling establishment, reduced Suc contents somehow promote the IBA-to-IAA conversion and lead to increased endogenous IAA concentration at 8–10 DAS, which is apparently a crucial transition point to drive CCE in fugu5 cotyledons (). Third, one can assume that high endogenous IAA triggers the TIR/AFB-dependent auxin signaling pathway through ARF7 and ARF19, and subsequently activates the vacuolar type V-ATPase leading to an increase in turgor pressure. This ultimately triggers cell size increase and CCE. This scenario is also valid for other mutants, namely icl-2, mls-2, pck1–2, and ibr10–1, all of which exhibit a typical Class II CCE, not because of excess PPi, but due to compromised gluconeogenesis from TAG []. Finally, this IAA-mediated CCE is not valid for Class I []. Nonetheless, our findings that V-ATPase activity is critically important for CCE in Class II and Class III [, ], may suggest that all three CCE classes may converge at this checkpoint and use the V-ATPase complex activity as the final driving force to inflate cell size. Although the above scenario is plausible, its robustness still needs to be challenged experimentally in the future. Succ, succinate. DAS, days after sowing.
Paper: An auxin signaling network translates low-sugar-state input into compensated cell enlargement in the fugu5 cotyledon. Hiromitsu Tabeta, et al. PLoS Genet. 2021 Aug;17(8):e1009674. PMC8341479, F8
Pathway figure: Class II CCE
